tyramine N-methyltransferase
Rhea reaction RHEA:14865

Enzyme classification: EC 2.1.1.27, tyramine N-methyltransferase
Equation: tyramine + S-adenosyl-L-methionine = N-methyltyramine + S-adenosyl-L-homocysteine + H(+)
Left side:
- tyramine [tyraminium]: CHEBI:327995; formula C8H12NO, charge 1; SMILES [NH3+]CCc1ccc(O)cc1
- S-adenosyl-L-methionine [S-adenosyl-L-methionine zwitterion]: CHEBI:59789; formula C15H23N6O5S, charge 1; SMILES C[S+](CC[C@H]([NH3+])C(=O)[O-])C[C@H]1O[C@@H](n2cnc3c(N)ncnc32)[C@H](O)[C@@H]1O
Right side:
- N-methyltyramine [N-methyltyraminium]: CHEBI:58155; formula C9H14NO, charge 1; SMILES C[NH2+]CCc1ccc(O)cc1
- S-adenosyl-L-homocysteine [S-adenosyl-L-homocysteine zwitterion]: CHEBI:57856; formula C14H20N6O5S, charge 0; SMILES Nc1ncnc2c1ncn2[C@@H]1O[C@H](CSCC[C@H]([NH3+])C(=O)[O-])[C@@H](O)[C@H]1O
- H(+) [hydron]: CHEBI:15378; formula H, charge 1; SMILES [H+]
Reaction SMILES (left to right): [NH3+]CCC1=CC=C(O)C=C1.C[S+](CC[C@H]([NH3+])C(=O)[O-])C[C@H]1O[C@@H](N2C=NC3=C2N=CN=C3N)[C@H](O)[C@@H]1O>>C[NH2+]CCC1=CC=C(O)C=C1.NC1=NC=NC2=C1N=CN2[C@@H]1O[C@H](CSCC[C@H]([NH3+])C(=O)[O-])[C@@H](O)[C@H]1O.[H+]
Status: approved, chemically balanced.
Gene Ontology function: GO:0030738 tyramine N-methyltransferase activity
Cross-references: MetaCyc TYRAMINE-N-METHYLTRANSFERASE-RXN; KEGG R02384
Comment: Published in: Mann, J.D. and Mudd, S.H. Alkaloids and plant metabolism. IV. The tyramine methylpherase of barley roots. J. Biol. Chem. 238 (1963) 381–385.

Enzymes curated in Swiss-Prot (2 proteins, 1 organisms):
- Lophophora williamsii (Peyote) (Echinocactus williamsii): NMT, N-methyltransferase (A0AA51VIL5; physiological direction left-to-right; experimental; PMID:37675639); NMT1, Tyramine N-methyltransferase 1 (A0AA51VIL7; physiological direction left-to-right; experimental; PMID:38835170)

Literature: PMID:38835170
